Other reactions (part 4 of 36)

ModelSEED model template for human. Each reaction is followed by the functional roles that bring it into a model.

Flavan-3-ols + 2 NAD-P-OR-NOP <=> H+ + Anthocyanidins + 2 NADH-P-OR-NOP (rxn17224; gapfilling)
3 O2 + H+ + 6-(2-Amino-2-carboxyethyl)-7,8-dioxo-1,2,3,4,7,8-hexahydroquinoline- 2,4-dicarboxylate => 2 H2O + 2 H2O2 + 2,4,6-tricarboxylic-pyrrolo[2,3-5,6]quinoline 8,9-quinone (rxn17225; gapfilling)
(3Z)-Phycoerythrobilin + Oxidized-ferredoxins => 2 H+ + 15,16-Dihydrobiliverdin + Reduced-ferredoxins (rxn17228; gapfilling)
(3Z)-Phytochromobilin + Oxidized-ferredoxins => 2 H+ + Biliverdin + Reduced-ferredoxins (rxn17229; gapfilling)
(3Z)-Phycocyanobilin + Oxidized-ferredoxins => 4 H+ + Biliverdin + Reduced-ferredoxins (rxn17230; gapfilling)
H2O + 2-Benzazine + Acceptor <=> 1(2H)-Isoquinolinone + Donor-H2 (rxn17232; gapfilling)
H2O + Quinoline + Acceptor <=> 1(2H)-Isoquinolinone + Donor-H2 (rxn17233; gapfilling)
H2O + Quinaldate + Acceptor <=> H+ + Kynurenate + Donor-H2 (rxn17234; gapfilling)
H2O + Cinchonic acid + Acceptor <=> 2-Oxo-1,2-dihydroquinoline-4-carboxylate + Donor-H2 (rxn17235; gapfilling)
3-Oxo-5-Alpha-Steroids + Acceptor <=> 3-Oxo-Delta-4-Steroids + Donor-H2 (rxn17238; gapfilling)
Glycine + 2 Acceptor <=> CO2 + HCN + 2 Donor-H2 (rxn17241; gapfilling)
Thiomorpholine 3-carboxylate + NAD-P-OR-NOP <=> 2 H+ + 3,4-Dehydrothiomorpholine-3-carboxylate + NADH-P-OR-NOP (rxn17244; gapfilling)
H2O + NAD + Saccharopine <=> NADH + L-Glutamate + H+ + Allysine (rxn17247; gapfilling)
NADH + H+ + Acceptor <=> NAD + Donor-H2 (rxn17260; gapfilling)
NAD + Dihydro-Lipoyl-Proteins <=> NADH + H+ + Lipoyl-Protein-N6-lipoyllysine (rxn17269; gapfilling)
Chlorate + Donor-H2 <=> H2O + H+ + Chlorite + Acceptor (rxn17369; gapfilling)
H2O + Methyl-2-alpha-L-fucopyranosyl-beta-D-galactoside => L-Fucose + Methyl beta-D-galactoside (rxn17378; gapfilling)
UDP => UDP-GLUCOSE (rxn17379; gapfilling)
H2O + CPD-8574 <=> 2 H+ + CPD-8575 (rxn17380; gapfilling)
H2O + 2-Deoxy-alpha-D-glucoside <=> 2-Deoxy-D-glucose + Alcohols (rxn17385; gapfilling)
H2O + S-2-Haloacids <=> Halides + R-2-Hydroxyacids (rxn17387; gapfilling)
(S)-2-Hydroxyglutarate + Acceptor <=> 2-Oxoglutarate + Donor-H2 (rxn17388; gapfilling)
O2 + 2-Pyridone + Donor-H2 <=> H2O + 2,5-Dihydroxypyridine + Acceptor (rxn17389; gapfilling)
O2 + Ethylnitronate <=> Acetaldehyde + Nitrite + Unspecified-Degradation-Products (rxn17393; gapfilling)
H2O + NAD + 2-Oxoaldehyde <=> NADH + 2 H+ + 2-Oxo-carboxylates (rxn17396; gapfilling)
H2O + NADP + 2-Oxoaldehyde <=> NADPH + 2 H+ + 2-Oxo-carboxylates (rxn17397; gapfilling)
S-Adenosyl-L-methionine + DNA-Cytosines <=> S-Adenosyl-homocysteine + H+ + DNA-N4-Methylcytosine (rxn17403; gapfilling)
S-Adenosyl-L-methionine + Cytochrome-c-L-methionine <=> S-Adenosyl-homocysteine + Cytochrome-c-S-methyl-methionine (rxn17406; gapfilling)
S-Adenosyl-L-methionine + Cytochrome-c-arginines <=> S-Adenosyl-homocysteine + H+ + Cytochrome-c-N-O-methyl-arginines (rxn17407; gapfilling)
S-Adenosyl-L-methionine + Histone-L-arginines <=> S-Adenosyl-homocysteine + H+ + Histone-N-o-methyl-arginines (rxn17408; gapfilling)
S-Adenosyl-L-methionine + Myelin-L-arginines <=> S-Adenosyl-homocysteine + H+ + Myelin-N-o-methyl-arginines (rxn17409; gapfilling)
S-Adenosyl-L-methionine + RubosCO-lysine <=> S-Adenosyl-homocysteine + RubisCO-N6-methyl-L-lysine (rxn17410; gapfilling)
S-Adenosyl-L-methionine + Phospholipid-Olefinic-Fatty-Acids <=> S-Adenosyl-homocysteine + H+ + CPD-8190 (rxn17416; gapfilling)
S-Adenosyl-L-methionine + tRNA-guanosine18 <=> S-Adenosyl-homocysteine + H+ + 2-O-Methylguanosine18 (rxn17420; gapfilling)
S-Adenosyl-L-methionine + Cytochrome-c-L-lysine <=> S-Adenosyl-homocysteine + H+ + Cytochrome-c-N6-methyl-lysine (rxn17422; gapfilling)
S-Adenosyl-L-methionine + CPD-8580 <=> S-Adenosyl-homocysteine + H+ + CPD-8581 (rxn17423; gapfilling)
S-Adenosyl-L-methionine + m7G(5')pppAm <=> S-Adenosyl-homocysteine + H+ + m7G(5')pppm6Am (rxn17425; gapfilling)
DNA-6-O-Methyl-Guanines + PROT-CYS <=> DNA-Guanines + Protein-S-methyl-L-cysteine (rxn17426; gapfilling)
S-Adenosyl-L-methionine + rRNA-Holder <=> S-Adenosyl-homocysteine + 2-o-methyladenosine-rRNAs (rxn17430; gapfilling)
S-Adenosyl-L-methionine + 8-Hydroxyfurocoumarins <=> S-Adenosyl-homocysteine + H+ + 8-Methoxyfurocoumarins (rxn17431; gapfilling)
S-Adenosyl-L-methionine + PROTEIN-L-BETA-ISOASPARTATES <=> S-Adenosyl-homocysteine + H+ + PROTEIN-L-BETA-ISOSPARTATE-METHYL-ESTERS (rxn17436; gapfilling)
S-Adenosyl-L-methionine + Phospholipid-Olefinic-Fatty-Acids <=> S-Adenosyl-homocysteine + H+ + Phospholipid-Cyclopropane-Fatty-Acids (rxn17437; gapfilling)
CoA + O-Sinapoylglucarolactone => H+ + Sinapoyl-CoA + 1,5-glucarolactone (rxn17455; gapfilling)
1-Alkyl-2-arachidonyl-sn-glycero-3-phosphocholine + 1-Alkyl-sn-glycero-3-phosphoethanolamine <=> 1-Alkyl-2-arachidonyl-sn-glycero-3-phosphoethanolamine + 1-Alkyl-sn-glycero-3-phosphocholines (rxn17458; gapfilling)
3 Malonyl-CoA + N-Methylanthraniloyl-CoA <=> 4 CoA + 3 CO2 + 1,3-Dihydroxy-N-methylacridone (rxn17463; gapfilling)
Malonyl-CoA + Anthocyanidin-3-O-beta-D-glucosides <=> CoA + Anthocyanidin-malonyl-beta-D-glucosides (rxn17466; gapfilling)
D-Glutamine + D-GLUTAMYL-PEPTIDE <=> NH3 + 5-GLUTAMYL-D-GLUTAMYL-PEPTIDE (rxn17488; gapfilling)
Glycine => GSH (rxn17491; gapfilling)
1-4-alpha-D-Glucan <=> Cyclodextrins (rxn17549; gapfilling)
all-trans decaprenyl phosphate => beta-D-Mannosylphosphodecaprenol (rxn17557; gapfilling)
GDP-beta-L-fucose + GnGn-GP <=> GDP + 2 H+ + N(4)-{N-acetyl-beta-D-glucosaminyl-(1,2)-alpha-D-mannosyl-(1,3)-[N-acetyl-beta-D-glucosaminyl-(1,2)-alpha-D-mannosyl-(1,6)]-beta-D-mannosyl-(1,4)-N-acetyl-beta-D-glucosaminyl-(1,4)-[alpha-L-fucosyl-(1,3)]-N-acetyl-beta-D-glucosaminyl}asparagine (rxn17566; gapfilling)
GDP-beta-L-fucose + Protein-Serines <=> GDP + H+ + L-fucose-protein-serine (rxn17570; gapfilling)
NDP-glucoses <=> Nucleoside-Diphosphates (rxn17587; gapfilling)
D-fructofuranosyl-2-1-D-glucopyranosides <=> D-fructofuranosyl-26-D-glucopyranosides (rxn17588; gapfilling)
GDP-beta-L-fucose + GnGn-GP <=> GDP + 2 H+ + N4-{N-acetyl-beta-D-glucosaminyl-(1,2)-alpha-D-mannosyl-(1,3)-[N-acetyl-beta-D-glucosaminyl-(1,2)-alpha-D-mannosyl-(1,6)]-beta-D-mannosyl-(1,4)-N-acetyl-beta-D-glucosaminyl-(1,4)-[alpha-L-fucosyl-(1,6)]-N-acetyl-beta-D-glucosaminyl}asparagine (rxn17611; gapfilling)
S-Adenosyl-L-methionine + tRNA-uridines <=> H+ + 5-Methylthioadenosine + CPD-8539 (rxn17639; gapfilling)
Porphyrans <=> Sulfate + H+ + Porphyran-With-Anhydrogalactose-Residues (rxn17645; gapfilling)
ATP + 3-H-3-M-GLUTARYL-COA-REDUCTASES <=> ADP + 3-H-3-M-GLUTARYL-COA-REDUCTASES-P (rxn17661; gapfilling)
PPi + Purine-Ribonucleosides <=> Phosphate + H+ + Purine-Mononucleotides (rxn17664; gapfilling)
Phosphoramidate + Hexoses => NH3 + Alpha-Hexose-1-Phosphates (rxn17675; gapfilling)
ATP + IkB-proteins <=> ADP + Phosphorylated-IkB-proteins (rxn17681; gapfilling)
ATP + Beta-adrenergic-receptors <=> ADP + Beta-adrenergic-receptors-P (rxn17684; gapfilling)
ATP + G-protein-coupled-receptors <=> ADP + Phos-G-protein-coupled-receptors (rxn17685; gapfilling)
ATP + Elongation-factor-2 <=> ADP + Elongation-factor-2-P (rxn17688; gapfilling)
ATP + mitogen-activated-protein-kinase-kinase <=> ADP + mitogen-act-protein-kinase-kinase-P (rxn17689; gapfilling)
ATP + LDL-receptor-L-serine <=> ADP + H+ + LDL-receptor-O-phospho-L-serine (rxn17690; gapfilling)
ATP + Receptor-proteins <=> ADP + Phosphorylated-receptor-proteins (rxn17691; gapfilling)
ATP + Branched-chain-2-keto-acid-deHase <=> ADP + Branched-chain-2-keto-acid-deH-P (rxn17692; gapfilling)
ATP + Tyrosine-3-monooxygenases <=> ADP + Phosphorylated-tyrosine-3-monooxygenases (rxn17693; gapfilling)
ATP + Myosin-heavy-chains <=> ADP + Myosin-heavy-chain-phosphates (rxn17694; gapfilling)
ATP + Fas-activated-ser-thre-protein <=> ADP + Fas-activated-ser-thre-protein-P (rxn17695; gapfilling)
ATP + Goodpasture-antigen-binding-protein <=> ADP + Goodpasture-antigen-binding-protein-P (rxn17696; gapfilling)
AMP + Nucleoside-Triphosphates <=> ADP + Nucleoside-Diphosphates (rxn17701; gapfilling)
Gentamycins + Nucleoside-Triphosphates <=> PPi + H+ + 2-NUCLEOTIDYLGENTAMICIN (rxn17710; gapfilling)
Phosphate <=> Nucleoside-Diphosphates (rxn17714; gapfilling)
CDPcholine + 1-ALKENYL-2-ACYLGLYCEROL <=> CMP + H+ + PLASMENYLCHOLINE (rxn17722; gapfilling)
H2O + ATP + Selenide <=> Phosphate + AMP + 2 H+ + Selenophosphate (rxn17725; gapfilling)
H2O + ATP + Alpha-D-Glucans <=> Phosphate + AMP + 2 H+ + Phospho-alpha-glucans (rxn17726; gapfilling)
H2O + 2,4-Diaminopentanoate + NAD-P-OR-NOP <=> NH3 + H+ + 2-amino-4-ketopentanoate + NADH-P-OR-NOP (rxn17740; gapfilling)
3-Dehydro-L-gulonate + NAD-P-OR-NOP <=> H+ + 2,3-Dioxo-L-gulonate + NADH-P-OR-NOP (rxn17750; gapfilling)
O2 + 3-Hydroxybenzoate + Donor-H2 <=> H2O + 2,3-Dihydroxybenzoate + Acceptor (rxn17755; gapfilling)
H2O + (S)-3-Hydroxy-2-methylpropionyl-CoA => CoA + H+ + (S)-3-Hydroxyisobutyric acid (rxn17759; gapfilling)
3-Oxo-5-Beta-Steroids + Acceptor <=> 3-Oxo-Delta-4-Steroids + Donor-H2 (rxn17768; gapfilling)
3-Oxosteroids + Acceptor <=> 3-Oxo-Delta-1-Steroids + Donor-H2 (rxn17772; gapfilling)
H2O + CPD-8573 <=> Acetate + H+ + CPD-8572 (rxn17776; gapfilling)
H2O + Feruloyl-polysaccharides <=> 2 H+ + Ferulate + Polysaccharides (rxn17779; gapfilling)
H2O + Cutins <=> Cutin-Monomers (rxn17780; gapfilling)
H2O => (R)-3-Hydroxybutanoate (rxn17781; gapfilling)
H2O <=> Poly-3-hydroxyoctanoate (rxn17782; gapfilling)
3-ACYLOXYACYL-GROUP-OF-BACTERIAL-TOXIN <=> 3-HYDROXYACYL-GROUP-OF-BACTERIAL-TOXIN + Fatty-Acids (rxn17783; gapfilling)
H2O <=> Nucleoside-Monophosphates (rxn17791; gapfilling)
(nothing) <=> Nucleoside-Monophosphates (rxn17792; gapfilling)
RNASE-II-DEGRADATION-SUBSTRATE-MRNA <=> Nucleoside-Monophosphates (rxn17795; gapfilling)
H2O + RNA-DNA-hybrids <=> DNA-Holder + RNA-Fragments (rxn17796; gapfilling)
mRNAs-With-PolyA-Tails <=> AMP (rxn17798; gapfilling)
tRNA-precursors <=> Nucleoside-Monophosphates + tRNA-Holder (rxn17799; gapfilling)
H2O <=> 3-Prime-Ribonucleoside-Monophosphates (rxn17802; gapfilling)
H2O + Palmitoyl-proteins <=> Palmitate + General-Protein-Substrates (rxn17812; gapfilling)
Double-Stranded-DNAs <=> 5-phosphodinucleotides + 5-phosphooligonucleotides (rxn17813; gapfilling)
Double-Stranded-DNA-with-5-CC-3s <=> 5-phosphooligonucleotides (rxn17818; gapfilling)
H2O + Double-Stranded-DNAs <=> 3-phosphooligonucleotides + 5-hydroxyoligonucleotides (rxn17820; gapfilling)
DNA-Combined-With-Exogenous-DNA <=> Resolution-of-Recombinational-Junction (rxn17822; gapfilling)
H2O + Supercoiled-Plasma-DNAs <=> Linear-DNA-Duplexes (rxn17823; gapfilling)
H2O + DNA-With-Cyclobutane-Pyrimidine-Dimers <=> 5-Phospho-terminated-DNAs (rxn17824; gapfilling)
mRNAs <=> mRNA-Fragments (rxn17826; gapfilling)
H2O + tRNA-precursors <=> SS-Oligoribonucleotides + mature-tRNA (rxn17827; gapfilling)
RNASE-E-DEGRADATION-SUBSTRATE-MRNA <=> ssRNAs (rxn17828; gapfilling)
H2O + 2-O-Methyl-RNAs <=> Nucleoside-Monophosphates (rxn17830; gapfilling)
RNASE-III-MRNA-PROCESSING-SUBSTRATE <=> RNASE-III-PROCESSING-PRODUCT-MRNA + 2 ssRNAs (rxn17831; gapfilling)
H2O + RNA-DNA-hybrids <=> DNA-Holder + Nucleoside-Monophosphates (rxn17833; gapfilling)
H2O + Poly-A-Tails <=> Oligonucleotides (rxn17836; gapfilling)
tRNA-precursors <=> Ribonucleotides + tRNA-Holder (rxn17837; gapfilling)
2 H2O + 5S-RRNA-Precursors <=> Mature-5S-rRNAs + 2 Oligonucleotides (rxn17838; gapfilling)
H2O + 28S-rRNAs <=> 28S-rRNA-Fragments (rxn17840; gapfilling)
mRNAs <=> 2 ssRNAs (rxn17843; gapfilling)
H2O + tRNA-precursors <=> 3-phosphooligonucleotides + 5-hydroxyoligonucleotides (rxn17845; gapfilling)
H2O + Poly-A-Tails <=> 3'-AMP (rxn17846; gapfilling)
CPD0-2350 <=> Pre-tRNA-3-prime-half-molecules + Pre-tRNA-5-prime-half-molecules + tRNA-Introns (rxn17847; gapfilling)
H2O + H-M-glutaryl-CoA-reductase-phosphates <=> Phosphate + H-M-glutaryl-CoA-reductases (rxn17851; gapfilling)
H2O + Phospho-3-Methyl-2-Oxobut-Dehydrogenases <=> Phosphate + 3-Methyl-2-Oxobut-Dehydrogenases (rxn17852; gapfilling)
H2O + CPD-538 => L-Serine + H+ + Phosphoethanolamine (rxn17862; gapfilling)
H2O + Cyclic-3-5-Ribonucleoside-Monophosphates <=> H+ + Nucleoside-Monophosphates (rxn17864; gapfilling)
H2O + Cyclic-2-3-Ribonucleoside-Monophosphates <=> H+ + 2-Prime-Ribonucleoside-Monophosphates (rxn17865; gapfilling)
H2O + 2',3'-Cyclic GMP => H+ + guanosine 2'-monophosphate (rxn17866; gapfilling)
H2O + 2',3'-Cyclic CMP => H+ + 2'-Cytidylic acid (rxn17867; gapfilling)
H2O + 2',3'-Cyclic UMP => H+ + Uridine 2'-phosphate (rxn17868; gapfilling)
H2O + 1-Alkyl-sn-glycero-3-phosphoethanolamine <=> H+ + Aminoethanol + 1-Alkyl-sn-glycerol-3-phosphates (rxn17874; gapfilling)
H2O + Heparan-NAc-Glc-6S <=> Sulfate + H+ + Heparan-NAc-Glc (rxn17883; gapfilling)
H2O + Heparin-sulfo-NGlc-3S <=> Sulfate + H+ + Heparin-sulfo-NGlc (rxn17884; gapfilling)
CPD-13005 <=> Sulfate + CELLULOSE (rxn17889; gapfilling)
H2O + Mannan <=> mannobiose (rxn17892; gapfilling)
H2O + 16-alpha-D-Mannosyloligosaccharides <=> alpha-D-Mannose + alpha1,6-D mannobiose (rxn17893; gapfilling)
H2O + Blood-Group-SubstanceA <=> Oligosaccharides (rxn17894; gapfilling)
H2O + Glc3Man9GlcNAc2 <=> Glc2Man9GlcNAc2 + D-Glucose (rxn17896; gapfilling)
H2O + Protein-a-D-glucosyl-1-2-b-D-galactosyls <=> beta-D-Glucose + Protein-b-D-galactosyl-L-hydroxylysines (rxn17897; gapfilling)
H2O + Galactosaminoglycans <=> Oligomers-Of-Galactosamines (rxn17898; gapfilling)
H2O + DEXTRAN <=> Dextran-Fragments (rxn17899; gapfilling)
H2O + 3-Alpha-L-Fucosyl-NAc-Glycoprotein <=> L-Fucose + N-acetyl-a-D-glucosaminyl-glycoproteins (rxn17900; gapfilling)
H2O + Mannosyl9-Nacetylglucosaminyl2 => MANNOSE + Mannosyl8-Nacetylglucosaminyl2 (rxn17901; gapfilling)
2 H2O + Mannosyl5-N-acetyl-glucosamine2-R <=> 2 alpha-D-Mannose + Mannosyl3-N-acetyl-glucosamine2-R (rxn17902; gapfilling)
H2O + DEXTRAN <=> alpha-D-Glucose (rxn17903; gapfilling)
H2O => Amylotriose (rxn17904; gapfilling)
H2O + Polymannuronates <=> D-Mannuronate (rxn17906; gapfilling)
H2O + KDO-Containing-Capsular-Polysaccharides <=> Tetrasaccharides-with-repeating-units (rxn17907; gapfilling)
H2O + Immunoglobulin-G-Glycopeptides <=> alpha-L-fucopyranose + Immunoglobulin-G-Glycopeptides-fragments (rxn17908; gapfilling)
polysialic-acid <=> fragments-of-polysialic-acid (rxn17909; gapfilling)
H2O + Glc-Man9-GlcNAcs <=> Glcalpha1-3Man + Glc-Man8-GlcNAcs (rxn17910; gapfilling)
Chitosan <=> 2 Chitosan-fragments (rxn17912; gapfilling)
H2O + Pullulans <=> Panose (rxn17914; gapfilling)
H2O => MANNOSE (rxn17917; gapfilling)
H2O + Alpha-D-Glucuronides <=> Alcohols + GLUCURONATE (rxn17918; gapfilling)
H2O + Poly-ADP-Riboses <=> ADPribose + Oligo-ADP-Rib (rxn17924; gapfilling)
H2O + Beta-Galactofuranosides <=> beta D-Galactose + RH (rxn17926; gapfilling)
H2O + CPD-7263 <=> Mannobiose + CPD-7265 (rxn17931; gapfilling)
(nothing) => D-Fructose (rxn17932; gapfilling)
H2O => D-Fructose (rxn17933; gapfilling)
H2O + beta-D-xylopyranosyl-(1->4)-beta-D-xylopyranosyl-(1->4)-beta-D-xylopyranose-oligosaccharide <=> beta-D-Xylose + beta-D-xylopyranosyl-(1->4)-beta-D-xylopyranose-oligosaccharide (rxn17934; gapfilling)
H2O + 7-beta-D-apiofuranosyl-(1->6)-beta-D-glucopyranosyloxy) isoflavonoid => H+ + beta-D-apiofuranosyl-(1->6)-D-glucose + dalnigrein (rxn17939; gapfilling)
H2O + Lambda-Carrageenan <=> neo-lambda-carratetraose + neo-lambda-carrahexaose (rxn17940; gapfilling)
(nothing) => MANNOSE (rxn17942; gapfilling)
H2O + Galactans <=> (1,6)-beta-galactobiose + beta-L-galactose (rxn17943; gapfilling)
(nothing) => GLUM (rxn17944; gapfilling)
H2O + Sialyloligosaccharides <=> Neu5Ac + Oligosaccharides (rxn17946; gapfilling)
H2O + Beta-D-glucosides <=> beta-D-Glucose + Non-Glucosylated-Glucose-Acceptors (rxn17947; gapfilling)
H2O + Galactosylated-Galactose-Acceptors <=> beta D-Galactose + Non-Galactosylated-Galactose-Acceptors (rxn17950; gapfilling)
H2O + Alpha-D-Mannosides <=> alpha-D-Mannose + RH (rxn17951; gapfilling)
H2O + Beta-D-Mannosides <=> beta-D-Mannose + RH (rxn17952; gapfilling)
H2O + Hyaluronan <=> Hyaluronate (rxn17957; gapfilling)
H2O + Hyaluronan <=> hyaluronate beta1,4 oligosaccharide (rxn17959; gapfilling)
beta-D-Xylose => H2O + 1-4-D-xylooligosaccharides (rxn17960; gapfilling)
H2O + Beta-D-fucosides <=> beta-D-Fucose + RH (rxn17961; gapfilling)
H2O + Alpha-L-Rhamnosides <=> alpha-L-Rhamnose + RH (rxn17962; gapfilling)
H2O + Beta-L-Rhamnosides <=> beta-L-Rhamnose + RH (rxn17963; gapfilling)
H2O + Fucoidans <=> Fucoses + Oligosaccharides + a-fucose-sulfate (rxn17964; gapfilling)
H2O + D-GALACTOSYL-D-GALACTOSYL-D-GLUCOSYL-N-A <=> beta D-Galactose + Lactosyl-Ceramides (rxn17965; gapfilling)
H2O + ALPHA_ACETYLGLUCOSAMINIDES <=> N-acetyl-alpha-D-glucosamine + RH (rxn17968; gapfilling)
H2O + N-Acetyl-beta-D-Hexosaminides <=> N-acetyl-beta-D-hexosamines + RH (rxn17969; gapfilling)
H2O + beta-Acetylgalactosaminides <=> N-acetyl-D-galactosamine + RH (rxn17971; gapfilling)
H2O + 3-D-glucuronosyl-N2-,6-disulo-beta-D-glucosamine <=> GLUCURONATE + N6-O-disulfo-D-glucosamine (rxn17974; gapfilling)
H2O + Pullulans <=> alpha-D-glucopyranosyl-(1->4)-[alpha-D-glucopyranosyl-(1->6)]-D-glucose (rxn17976; gapfilling)
Beta-D-glucan-w-C-3-substitution <=> 2 Beta-D-Glucans (rxn17978; gapfilling)
H2O => Maltotetraose (rxn17979; gapfilling)
H2O + Levan <=> Levanbiose (rxn17981; gapfilling)
H2O + Levan <=> Fructooligosaccharides (rxn17982; gapfilling)
H2O => Maltose (rxn17983; gapfilling)
H2O + DEXTRAN <=> Glucose (rxn17985; gapfilling)
H2O + 1-2-Beta-D-Glucans <=> Oligosaccharides (rxn17986; gapfilling)
H2O + 1-3-D-xylooligosaccharides <=> beta-D-Xylose (rxn17987; gapfilling)
H2O + Lichenin <=> Short-glucans (rxn17988; gapfilling)
(nothing) => beta-D-Glucose (rxn17989; gapfilling)
1-6-beta-D-Glucan <=> Oligomers-Of-16beta-D-Glucans (rxn17990; gapfilling)
H2O + Mannan <=> 16-Alpha-D-Mannan-Backbones + MANNOSE (rxn17992; gapfilling)
Mannan <=> Short-Mannan (rxn17993; gapfilling)
(nothing) => beta-D-Fructose (rxn17996; gapfilling)
(nothing) => alpha-D-Glucose (rxn18001; gapfilling)
H2O => Gal-1->2-(GlcUA-1->2)-Man-1->3-Gal (rxn18002; gapfilling)
H2O + Arabinogalactan <=> a-galctotetrose (rxn18003; gapfilling)
H2O + O-[-2-acetamido-3-O-(D-1-carboxyethyl)-2-deoxy-beta-D-glucopyranosyl]-2-deoxy-D-glucose <=> N-Acetyl-D-glucosamine + N-Acetylmuramate (rxn18005; gapfilling)
H2O + DEXTRAN <=> Brachiose (rxn18006; gapfilling)
H2O + DEXTRAN <=> Isomaltosaccharide (rxn18007; gapfilling)
H2O + a-glycopeptide-D-mannosyl-Nsup4sup-N-ace <=> CPD-14375 + N-acetyl-D-glucosamine-asparagine (rxn18008; gapfilling)
H2O + CPD-10685 <=> 3-O-beta-D-galactosyl-N-acetyl-alpha-D-galactosamine + Protein-L-serines (rxn18009; gapfilling)
H2O => Maltohexaose (rxn18011; gapfilling)
H2O + L-Arabinans <=> 1-5-L-Arabinooligosaccharides (rxn18012; gapfilling)
H2O + Pyrimidine-nucleotides <=> ribose-5-phosphate + Pyrimidines (rxn18014; gapfilling)
H2O + DNA-With-Hypoxanthines <=> HYXN + AP-Site-Created (rxn18015; gapfilling)
H2O + DNA-With-Pyrimidine-Dimers <=> DNA-containing-abasic-Sites (rxn18016; gapfilling)
H2O + DNA-with-Alkylated-Adenines <=> 3-Methyladenine + DNA-N (rxn18017; gapfilling)
H2O + Alkylated-DNAs <=> Alkylated-Bases + DNA-N (rxn18018; gapfilling)
H2O + DNA-containing-diamino-hydro-formamidops <=> 2,6-diamino-4-hydroxy-5-formamidopyrimidine + DNA-N (rxn18019; gapfilling)
H2O + epoxides <=> glycols (rxn18021; gapfilling)
H2O + 1-Alkenylglycerophosphoethanolamines <=> Glycerophosphoethanolamine + Aldehydes (rxn18023; gapfilling)
H2O <=> Amino-Acids-20 (rxn18026; gapfilling)
(nothing) <=> Amino-Acids-20 (rxn18027; gapfilling)
H2O + Protein-With-N-Terminal-Tryptophans <=> L-Tryptophan + H+ + Peptides (rxn18030; gapfilling)
H2O + Protein-With-N-Terminal-Met <=> L-Methionine + H+ + Peptides (rxn18031; gapfilling)
H2O + Protein-With-N-Terminal-D-AminoAcids <=> H+ + D-Amino-Acids + Peptides (rxn18032; gapfilling)
(nothing) <=> POLYPEPTIDE (rxn18033; gapfilling)
(nothing) <=> Alpha-Amino-Acids (rxn18034; gapfilling)
H2O + L-PROLYL-PEPTIDES <=> L-Proline + Peptides (rxn18036; gapfilling)
H2O + L-Glutamyl-Peptides <=> L-Glutamate + 2 H+ + Peptides (rxn18037; gapfilling)
H2O + Dipeptides-With-Met-Amino <=> L-Methionine + Amino-Acids-20 (rxn18038; gapfilling)
H2O + met-ala <=> L-Alanine + L-Methionine (rxn18039; gapfilling)
H2O + gly-asn <=> Glycine + L-Asparagine (rxn18041; gapfilling)
H2O + gly-pro <=> Glycine + L-Proline (rxn18042; gapfilling)
H2O + Glu-Glu <=> 2 L-Glutamate (rxn18043; gapfilling)
H2O + ala-thr <=> L-Alanine + L-Threonine (rxn18044; gapfilling)
H2O + gly-glu <=> L-Glutamate + Glycine (rxn18045; gapfilling)
H2O + Dipeptides-With-Hist-C-Terminal-Position <=> L-Histidine + Amino-Acids-20 (rxn18047; gapfilling)
H2O + Dipeptides-With-Asp-At-N-Terminal <=> L-Aspartate + Amino-Acids-20 (rxn18048; gapfilling)
H2O + Dipeptides-With-Proline-Carboxy <=> L-Proline + Amino-Acids-20 (rxn18049; gapfilling)
Peptides-with-pro-in-3rd-position <=> Peptides + Prolyltripeptides (rxn18053; gapfilling)
H2O + OLIGOPEPTIDES <=> DIPEPTIDES + Peptides (rxn18054; gapfilling)
H2O + Tetrapeptides <=> 2 DIPEPTIDES (rxn18056; gapfilling)
H2O => CPD-10301 (rxn18058; gapfilling)
H2O + OLIGOPEPTIDES <=> Amino-Acids-20 + Peptides (rxn18059; gapfilling)
H2O <=> Basic-Amino-Acids (rxn18062; gapfilling)
H2O + Folate <=> Pteroic acid + Glutamates (rxn18064; gapfilling)
H2O <=> Alpha-Amino-Acids (rxn18065; gapfilling)
H2O + N-Acetyl-D-glucosaminyl-N-acetylmuramoyl-L-Ala-D-glutamyl-6-carboxy- L-lysyl-D-alanine <=> D-Alanine + N-Acetyl-D-glucosaminyl-N-acetylmuramoyl-L-Ala-D-glutamyl-6-carboxy- L-lysine (rxn18066; gapfilling)
H2O <=> Aromatic-Amino-Acids (rxn18068; gapfilling)
H2O + Protein-Amino-Acids <=> L-2-AMINO-ACID + Peptides (rxn18069; gapfilling)
H2O + Tyrosinated-Tubulins <=> L-Tyrosine + Tubulins (rxn18070; gapfilling)
H2O => L-Glutamate (rxn18071; gapfilling)
H2O + N-acetylmuramoyl-L-ala-D-glu-(L)-meso-diaminopimelic acid -(L)-D-ala <=> meso-diaminopimelic acid-(L)-D-ala + N-acetylmuramoyl-L-ala-D-glu (rxn18072; gapfilling)
H2O + Ubiquitin-C-terminal-thioesters <=> Thiols + Ubiquitins (rxn18073; gapfilling)
H2O => Aspartate (rxn18074; gapfilling)
H2O => N-Formyl-L-methionine (rxn18076; gapfilling)
Protein-gamma-glutamates <=> L-Glutamate + Peptides (rxn18077; gapfilling)
H2O + Caseins <=> Peptides (rxn18078; gapfilling)
C4-Proteins <=> C4a-Proteins + C4b-Proteins (rxn18080; gapfilling)
Type-1-transmemberane-domains <=> Cleaved-type-1-transmembrane-domains (rxn18081; gapfilling)
Hydrophobic-amino-acid-esters <=> 2 Non-polar-amino-acids (rxn18083; gapfilling)
MONOMER-12970 <=> MONOMER-12971 + MONOMER-12972 + MONOMER-12973 + MONOMER-12974 + MONOMER-12975 (rxn18084; gapfilling)
MONOMER-12959 <=> MONOMER-12961 + MONOMER-12962 + MONOMER-12963 + MONOMER-12964 + MONOMER-12965 + MONOMER-12966 + MONOMER-12967 + MONOMER-12968 (rxn18085; gapfilling)
MONOMER-12955 <=> MONOMER-12956 + MONOMER-12957 + MONOMER-12958 (rxn18086; gapfilling)
SpoIVB-peptidase-precursors <=> SpoIVB-peptidases (rxn18087; gapfilling)
Renin-2-Precursors <=> Renin-2-heavy-chains + Renin-2-light-chains (rxn18088; gapfilling)
MONOMER-13622 <=> MONOMER-13623 + Peptides (rxn18089; gapfilling)
Factor-X <=> Factor-Xa (rxn18090; gapfilling)
Factor-IX <=> Factor-IXa (rxn18091; gapfilling)
H2O + Collagens <=> Peptides (rxn18092; gapfilling)
Factor-VII <=> Factor-VIIa (rxn18093; gapfilling)
H2O + complement-subcomponent-C1s <=> Activated-Complement-C1s (rxn18094; gapfilling)
Complement-5-alpha <=> Complement-5-alpha-prime + MONOMER-12980 (rxn18095; gapfilling)
H2O + complement-factor-B <=> complement-factor-Ba + complement-factor-bb (rxn18097; gapfilling)
Fibrinogen <=> Fibrin + Fibrinopeptide-A + Fibrinopeptide-B (rxn18098; gapfilling)
H2O + Synthetic-Tetradecapeptide-Renins <=> Angiotensin I + Cleaved-Synthetic-Tetradeca-Renins (rxn18099; gapfilling)
H2O + Fibrinogen <=> Fibrinopeptide-A + Fibrinopeptide-B (rxn18100; gapfilling)
Prothrombins <=> 2 Peptides + Thrombins (rxn18101; gapfilling)
plasminogen <=> Plasmins (rxn18102; gapfilling)
H2O + immunoglobulin-A <=> fragments-of-immunoglobulin-A (rxn18105; gapfilling)
Fibrinogen <=> Fibrinopeptide-A (rxn18106; gapfilling)
protein-precursor <=> mature-protein (rxn18107; gapfilling)
semenogelin-1 <=> fragments-of-semenogelin-1 (rxn18108; gapfilling)
OLIGOPEPTIDES <=> 2 Peptides (rxn18109; gapfilling)
LIMULUS-CLOTTING-FACTOR-B <=> Activated-Factor-B (rxn18110; gapfilling)
H2O + limulus-proclotting-enzyme <=> Active-Clotting-Enzyme (rxn18111; gapfilling)
H2O + coagulogen <=> Coagulin + Peptides (rxn18112; gapfilling)
repressor-LexA <=> Cleaved-Repressor-LexA (rxn18114; gapfilling)
H2O + Peptides-with-Leader-Sequence <=> Leader-Sequences + Peptides (rxn18115; gapfilling)
H2O + TRYPSINOGENS <=> Peptides + trypsins (rxn18117; gapfilling)
Factor-V <=> Factor-Va (rxn18118; gapfilling)
H2O + viral-precursor-polyprotein <=> viral-precursor-polyprotein-fragments (rxn18119; gapfilling)
H2O + larger-subunit-of-tyrosine-aminotransfer <=> Smaller-Subunit-Tyrosine-Aminotransfer (rxn18122; gapfilling)
H2O + Factor-X <=> Factor-Xa (rxn18123; gapfilling)
H2O + poliovirus-polyprotein <=> Poliovirus-Polyprotein-Fragments (rxn18124; gapfilling)
H2O + picornavirus-polyprotein <=> Picornavirus-Polyprotein-Fragments (rxn18125; gapfilling)
H2O + pro-interleukin-1beta <=> Mature-1L-1beta (rxn18126; gapfilling)
H2O + Bleomycins <=> Deamido-bleomycins (rxn18127; gapfilling)
H2O + helper-component-proteinease <=> Cleaved-Helper-Comp-Proteinease + Peptides (rxn18128; gapfilling)
H+ <=> Peptides (rxn18129; gapfilling)
Norovirus-ORF1 <=> 3C-like-protease + NTPase + Protein-p22 + Protein-p48 + RNA-directed-RNA-polymerase (rxn18130; gapfilling)
SUMO-propeptides <=> SUMO-peptides (rxn18131; gapfilling)
Angiotensinogens <=> Angiotensin I + Cleaved-Angiotensinogen (rxn18132; gapfilling)
H2O + alpha-Factor <=> 2 Peptides (rxn18135; gapfilling)
H2O + Prolipoproteins <=> Lipoproteins + cleaved-lipoprotein-signal-peptide (rxn18136; gapfilling)
Hemoglobins <=> Fe-protoporphyrin IX + Globin-Fragments (rxn18138; gapfilling)
H2O + Caseins <=> 2 Peptides (rxn18139; gapfilling)
type-IV-prepillin <=> Cleaved-Type-IV-Prepillins + Peptides (rxn18140; gapfilling)
Glu-plasminogens <=> Peptides + Plasmins (rxn18142; gapfilling)
immunoglobulin-IgA1- <=> fragments-of-immunoglobulin-IgA1- (rxn18143; gapfilling)
Procollagens <=> Peptides + cleaved-procollagen (rxn18144; gapfilling)
H2O + Procollagens <=> C-terminal-propeptides-of-procollagen + Peptides (rxn18145; gapfilling)
Collagens <=> Peptides (rxn18146; gapfilling)
H2O + O-Sialoglycoproteins <=> Peptides (rxn18150; gapfilling)
mitochondrial-intermediate-protein <=> Octapeptides + mature-protein (rxn18151; gapfilling)
Mitochondrial-Preproteins <=> Peptides + Processed-Mitochondrial-Proteins (rxn18152; gapfilling)
H2O + synaptobrevin <=> Peptide-Group (rxn18154; gapfilling)
Collagens <=> 2 Peptides (rxn18155; gapfilling)
big-endothelin <=> Peptides + endothelin-1 (rxn18156; gapfilling)
TNF-alpha <=> active-TNF (rxn18159; gapfilling)
H2O + Charged-fMET-tRNAs <=> Formate + L-Methionylaminoacyl-tRNAs (rxn18160; gapfilling)
H2O + CPD-198 <=> L-Glutamate + Long-Chain-Carboxylates (rxn18163; gapfilling)
H2O + CPD-571 <=> Aminoethanol + Long-Chain-Carboxylates (rxn18164; gapfilling)
H2O + H+ + Glycosphingolipids <=> Fatty-Acids + Lyso-Glycosphingolipids (rxn18165; gapfilling)
H2O + Bz-Arg-p-nitroanilide <=> H+ + p-Nitroaniline + N-benzoyl-D-arginine (rxn18167; gapfilling)
H2O + N-Acetylarylalkylamines <=> Acetate + Arylalkylamines (rxn18168; gapfilling)
H2O + 2 H+ + N-Carbamoyl-D-Amino-Acids <=> CO2 + NH3 + D-Amino-Acids (rxn18169; gapfilling)
H2O + A-PHTHALYLAMIDE <=> Phthalate + Substituted amine (rxn18170; gapfilling)
H2O + H+ + N-ACYL-D-AMINO-ACID <=> Acids + D-Amino-Acids (rxn18171; gapfilling)
H2O + H+ + N-Acyl-D-glutamate <=> D-Glutamate + Carboxylates (rxn18172; gapfilling)
H2O + H+ + N-ACYL-D-ASPARTATE <=> D-Aspartate + Carboxylates (rxn18173; gapfilling)
H2O + 2 H+ + N-Carbamoyl-L-Amino-Acids <=> CO2 + NH3 + L-2-AMINO-ACID (rxn18174; gapfilling)
H2O + o-Aminomuconate => NH3 + (2Z)-5-oxohex-2-enedioate (rxn18182; gapfilling)
H2O + Nucleoside-Triphosphates <=> PPi + 2 H+ + Nucleoside-Monophosphates (rxn18183; gapfilling)
H2O + 2-hydroxy-dATP => PPi + H+ + 2-Hydroxy-dAMP (rxn18184; gapfilling)
H2O + P-Nitrophenyl-5-Nucleotides <=> H+ + PNP + Nucleoside-Monophosphates (rxn18185; gapfilling)
H2O + Pyrophosphate-inositol-phosphates <=> Phosphate + Myo-inositol-polyphosphates (rxn18187; gapfilling)
H2O + S-2-Haloacids <=> Halides + S-2-Hydroxyacids1 (rxn18914; gapfilling)
H2O + R-2-Haloacids <=> Halides + S-2-Hydroxyacids1 (rxn18915; gapfilling)
O2 + 3-Sulfocatechol => H+ + Sulfo-Aldehydes (rxn18918; gapfilling)
(D)-4-hydroxy-4-methyl-2-oxoglutarate <=> 2 Pyruvate (rxn18930; gapfilling)
3-Hydroxy-octanoyl-ACPs <=> H2O + (2E)-Octenoyl-[acp] (rxn18936; gapfilling)
R-3-Hydroxypalmitoyl-ACPs <=> H2O + H+ + (2E)-Hexadecenoyl-[acp] (rxn18937; gapfilling)
(nothing) <=> CPD-12980 (rxn18938; gapfilling)
Polysaccharides-with-L-guluronates <=> H2O + CPD-12981 (rxn18939; gapfilling)
Xanthan <=> CPD-12982 + beta-D-Man-4,6-pyruvate (rxn18940; gapfilling)
Alpha-D-Glucans <=> beta-D-Glucose + 1,5-Anhydro-D-fructose (rxn18941; gapfilling)
(nothing) <=> CPD-12985 (rxn18942; gapfilling)
N-ACETYLNEURAMINATE-GLYCOSIDES <=> 2,7-Anhydro-alpha-N-acetylneuraminic acid + ALPHA-SIALYL-GROUPS (rxn18943; gapfilling)
(nothing) <=> DFA IV (rxn18944; gapfilling)
(nothing) => DFA I (rxn18946; gapfilling)
(nothing) => DFA III (rxn18947; gapfilling)
Dermatan-Sulfate <=> 4-Deoxy-beta-D-gluc-4-enuronosyl-(1,3)-N-acetyl-D-galactosamine 4-sulfate (rxn18948; gapfilling)
(nothing) <=> CPD-11244 (rxn18949; gapfilling)
Chondroitin-Sulfate-A <=> 4-Deoxy-beta-D-gluc-4-enuronosyl-(1,3)-N-acetyl-D-galactosamine 4-sulfate (rxn18950; gapfilling)
(nothing) => 4-Deoxy-beta-D-gluc-4-enuronosyl-(1,3)-N-acetyl-D-galactosamine 4-sulfate (rxn18951; gapfilling)
(nothing) => delta4,5-unsaturated trigalacturonate (rxn18952; gapfilling)
Polysaccharides-mannuronate-residues <=> H2O + Oligosaccharides-4-deoxy-L-erythrohex (rxn18953; gapfilling)
HEPARIN <=> Oligosaccharide-With-4-deoxy-D-gluc (rxn18954; gapfilling)
HEPARIN <=> Sulfate + Unstaurated-Sugars (rxn18955; gapfilling)
H2O + H+ + 23-Diaminopropanoate => 2 NH3 + Pyruvate (rxn18960; gapfilling)
H2O + L-2-Amino-4-chloropent-4-enoate <=> NH3 + H+ + Cl- + 2-keto-4-pentenoate (rxn18962; gapfilling)
Aliphatic-Aldoximes <=> H2O + H+ + Aliphatic-Nitriles (rxn18963; gapfilling)
H2O + CPD-608 <=> AMP + H+ + Carboxylates (rxn18966; gapfilling)
CPD-1062 <=> CPD-841 (rxn18980; gapfilling)
S-2-METHYLACYL-COA <=> R-2-METHYLACYL-COA (rxn18981; gapfilling)
Proteins-with-incorrect-disulfides <=> Proteins-with-correct-disulfides (rxn18983; gapfilling)
ATP + Double-Stranded-DNAs <=> ADP + Phosphate + Negatively-super-coiled-DNAs (rxn18991; gapfilling)
2 H+ + 6-Hydroxynicotinate + Reduced-ferredoxins => 1,4,5,6-Tetrahydro-6-oxonicotinate + Oxidized-ferredoxins (rxn18992; gapfilling)
H2O + 6-Phospho-b-D-galactosides <=> 6-Phospho-D-galactose + Alcohols (rxn18993; gapfilling)
ATP + Pyrrolysine + PYL-tRNA <=> PPi + AMP + H+ + Charged-PYL-tRNAs (rxn18997; gapfilling)
H2O + Orthophosphoric-Monoesters <=> Phosphate + H+ + Alcohols (rxn19037; gapfilling)
H2O + H+ + Acyl-L-Lysines <=> L-Lysine + Carboxylates (rxn19052; gapfilling)
H2O + N-Acetyl-Peptides <=> 2 H+ + N-Acylated-Amino-Acids + Peptides (rxn19054; gapfilling)
H2O + 3-Acyl-pyruvates <=> Pyruvate + Carboxylates (rxn19070; gapfilling)
H2O + ADP-SUGARS <=> AMP + H+ + Alpha-D-aldose-1-phosphates (rxn19078; gapfilling)
Agaritine + Non-Glutamylated-Glutamyl-Acceptors <=> H+ + 4-Hydroxymethylphenylhydrazine + Gamma-Glutamylated-Glutamyl-acceptors (rxn19079; gapfilling)
H2O + Prot-Alanines <=> L-Alanine + Peptides (rxn19083; gapfilling)
NAD + hexanol <=> NADH + H+ + hexanal (rxn19093; gapfilling)
O2 + 1-Dodecanol => H2O2 + Dodecanal (rxn19100; gapfilling)
Alditols + NAD-P-OR-NOP <=> H+ + Aldoses + NADH-P-OR-NOP (rxn19120; gapfilling)
NAD + D-Aldoses <=> NADH + H+ + D-Aldonolactones (rxn19125; gapfilling)
O2 + 2 H+ + Octane + Reduced-Rubredoxins <=> H2O + 1-Octanol + Oxidized-Rubredoxins (rxn19133; gapfilling)
H+ + RHg <=> Hg2+ + Alkanes (rxn19139; gapfilling)
S-Alkyl-L-Cysteine-S-Oxides <=> Dehydroalanine + Alkyl-Sulfenates (rxn19143; gapfilling)
H2O + alpha-Amino acid ester <=> H+ + Alcohols + Alpha-Amino-Acids (rxn19145; gapfilling)
H2O => Maltopentaose (rxn19146; gapfilling)
H2O + alpha-L-Fucoside <=> L-Fucose + Alcohols (rxn19147; gapfilling)
1,2-Dihydrosantonin + NAD-P-OR-NOP <=> H+ + alpha-Santonin + NADH-P-OR-NOP (rxn19148; gapfilling)
H2O + H+ + Monocarboxylic-Acid-Amides <=> NH3 + Monocarboxylates (rxn19150; gapfilling)
H2O + Aliphatic-Amines + Cytochromes-C550-Ox <=> NH3 + 2 H+ + Aldehydes + Cytochromes-C550-Red (rxn19151; gapfilling)
S-Adenosyl-L-methionine + All-Amines <=> S-Adenosyl-homocysteine + a methylated tertiary amine (rxn19153; gapfilling)
H2O + O2 + Aliphatic-Amines <=> NH3 + H2O2 + Aldehydes (rxn19154; gapfilling)
H2O + N-Substituted-Aminoacyl-tRNA <=> N-Substituted-Amino-Acids + tRNA-Holder (rxn19162; gapfilling)
O2 + NH3 + Donor-H2 <=> H2O + Hydroxylamine + Acceptor (rxn19165; gapfilling)